L-2,4-Diaminobutyrate (cpd02095) in ModelSEED biochemistry

formula C4H11N2O2, charge 1, mass 119.0; SMILES [NH3+]CC[C@H]([NH3+])C(=O)[O-]; InChIKey OGNSCSPNOLGXSM-VKHMYHEASA-O

Synonyms: (2S)-2,4-diaminobutanoate; (2S)-2,4-diazaniumylbutanoate; 2,4-diamino-L-butyrate; L-2,4-Diaminobutanoate; L-2,4-diaminobutanoate; L-2,4-diaminobutyric acid; alpha,gamma-Diaminobutyrate; diaminobutyrate

KEGG C03283; MetaCyc CPD-470; ChEBI 58761; BiGG 24dab

Formed in:
- L-Glutamate + L-Aspartate4-semialdehyde <=> 2-Oxoglutarate + L-2,4-Diaminobutyrate (rxn04786, EC 2.6.1.-, 2.6.1.76)
- H2O + N-alpha-Acetyl-L-2,4-diaminobutyrate <=> Acetate + L-2,4-Diaminobutyrate (rxn16642, EC 3.5.1.-, 3.5.1.125)
Consumed in:
- Pyruvate + L-2,4-Diaminobutyrate <=> L-Alanine + L-Aspartate4-semialdehyde (rxn01645, EC 2.6.1.46)
- L-2,4-Diaminobutyrate => 5 H+ + L-3-Cyanoalanine (rxn02793)
- Acetyl-CoA + L-2,4-Diaminobutyrate <=> CoA + H+ + N-gamma-Acetyldiaminobutyrate (rxn04787, EC 2.3.1.178)
- H+ + L-2,4-Diaminobutyrate => CO2 + 1,3-Propanediamine (rxn07465, EC 4.1.1.86)
- L-Glutamate + L-Lysine + L-Arginine + 2 L-Serine + L-Tyrosine + 2 L-Threonine + L-2,4-Diaminobutyrate + 2 N5-formyl-N5-hydroxy-L-ornithine <=> 12 H2O + ferribactin (rxn21417)
- ATP + L-2,4-Diaminobutyrate + O-citryl-ethanolamine <=> PPi + AMP + H+ + diaminobutyryl-citryl-ethanolamine (rxn21988)
- ATP + L-2,4-Diaminobutyrate + N1-citryl-N3-dec-2-enoyl-N3-hydroxy-1,3-diaminopropane <=> PPi + AMP + H+ + N5-2,4-diaminobutanoate-N1-citryl-N3-dec-2-enoyl-N3-hydroxy-1,3-diaminopropane (rxn41590)
- 11 ATP + L-Glutamate + L-Lysine + L-Arginine + 2 L-Serine + L-Tyrosine + 2 L-Threonine + L-2,4-Diaminobutyrate + 2 N5-formyl-N5-hydroxy-L-ornithine => H2O + 11 PPi + 11 AMP + 11 H+ + ferribactin (rxn42091)
- ATP + L-2,4-Diaminobutyrate + N1-citryl-N3-decanoyl-N3-hydroxy-1,3-diaminopropane <=> PPi + AMP + H+ + N5-2,4-diaminobutanoate-N1-citryl-N3-decanoyl-N3-hydroxy-1,3-diaminopropane (rxn42563)
- 10 ATP + L-Leucine + 3 L-Threonine + 6 L-2,4-Diaminobutyrate + 6-methyloctanoyl-CoA => CoA + 10 PPi + 10 AMP + 11 H+ + polymyxin A (rxn46722)
- 11 ATP + L-Glutamate + L-Lysine + L-Arginine + 2 L-Serine + L-Tyrosine + 2 L-Threonine + Myristoyl-CoA + L-2,4-Diaminobutyrate + 2 N5-formyl-N5-hydroxy-L-ornithine => H2O + CoA + 11 PPi + 11 AMP + 12 H+ + myristoylated pyoverdine intermediate (rxn58261)